MNXR182205: zeta-carotene desaturase

Reaction: 7,7',9,9'-tetra-cis-lycopene (MNXM1094326) + 2 ubiquinol-10 (MNXM1108515) = 2 ubiquinone-10 (MNXM1364539) + 9,9'-di-cis-zeta-carotene (MNXM2796)
Mass and charge balanced.
Compounds:
- 7,7',9,9'-tetra-cis-lycopene (MNXM1094326; chebi:62466), C40H56, charge 0, SMILES CC(C)=CCC/C(C)=C/C=C\C(C)=C/C=C/C(C)=C/C=C/C=C(C)/C=C/C=C(C)\C=C/C=C(\C)CCC=C(C)C
- ubiquinol-10 (MNXM1108515; chebi:64183), C59H92O4, charge 0, SMILES COC1=C(O)C(C)=C(C/C=C(\C)CC/C=C(\C)CC/C=C(\C)CC/C=C(\C)CC/C=C(\C)CC/C=C(\C)CC/C=C(\C)CC/C=C(\C)CC/C=C(\C)CCC=C(C)C)C(O)=C1OC
- ubiquinone-10 (MNXM1364539; chebi:46245), C59H90O4, charge 0, SMILES COC1=C(OC)C(=O)C(C/C=C(\C)CC/C=C(\C)CC/C=C(\C)CC/C=C(\C)CC/C=C(\C)CC/C=C(\C)CC/C=C(\C)CC/C=C(\C)CC/C=C(\C)CCC=C(C)C)=C(C)C1=O
- 9,9'-di-cis-zeta-carotene (MNXM2796; chebi:48716), C40H60, charge 0, SMILES CC(C)=CCC/C(C)=C/CC/C(C)=C\C=C\C(C)=C\C=C\C=C(C)\C=C\C=C(\C)CC/C=C(\C)CCC=C(C)C
EC numbers: 1.3.5.6 (9,9'-di-cis-zeta-carotene desaturase)

The same reaction in each source database:
- ModelSEED rxn37132 (zeta-carotene desaturase; 9,9'-dicis-zeta-carotene desaturase; 9,9'-dicis-zeta-corotene:quinone oxidoreductase; RXN-12242.c.metaexp.CPD-9958_UBIQUINONE-10; ZDS): 2 Ubidecarenone + 9,9'-Di-cis-zeta-carotene = 7,9,7',9'-Tetra-cis-lycopene + 2 ubiquinol(10)
